# poly(3-hydroxybutyrate) depolymerase
KEGG ortholog K05973
Symbol: phaZ
EC: 3.1.1.75

[Reactions catalysed]
- Poly-beta-hydroxybutyrate + H2O <=> Poly[(R)-3-hydroxybutanoate]x + (R)-3-((R)-3-Hydroxybutanoyloxy)butanoate (R05118)

[Pathways]
- Butanoate metabolism (map00650)
- Metabolic pathways (map01100)

[Functional classification]
- Enzymes > 3. Hydrolases > 3.1  Acting on ester bonds > 3.1.1  Carboxylic-ester hydrolases > 3.1.1.75  poly(3-hydroxybutyrate) depolymerase

[Cross-references]
- COG: COG4553
- GO: 0050526
